A drug

[Properties]
Component: Amlodipine besilate, Hydrochlorothiazide, Valsartan

[Efficacy]
Antihypertensive

[Diseases]
Hypertension

[Interactions]
Drug interaction

[Class]
Cardiovascular agent
DG01925  Renin-angiotensin system inhibitor
DG03231  Antihypertensive

This drug is Amlodipine, valsartan and hydrochlorothiazide.
KEGG drug D10286
Also called: Exforge hct (TN)

[Classification]
Anatomical Therapeutic Chemical (ATC) classification > C CARDIOVASCULAR SYSTEM > C09 AGENTS ACTING ON THE RENIN-ANGIOTENSIN SYSTEM > C09D ANGIOTENSIN II RECEPTOR BLOCKERS (ARBs), COMBINATIONS > C09DX Angiotensin II receptor blockers (ARBs), other combinations > C09DX01 Valsartan, amlodipine and hydrochlorothiazide
USP drug classification > Cardiovascular Agents > Cardiovascular Agents, Combinations > Amlodipine Besylate/ Hydrochlorothiazide/ Valsartan
Drug groups > Cardiovascular agent > DG01925  Renin-angiotensin system inhibitor
Drug groups > Cardiovascular agent > DG03231  Antihypertensive
Drug classes > Cardiovascular agent > DG03231  Antihypertensive
New drug approvals in Europe [br08329.html] > European public assessment reports (EPAR) authorised medicine

[Comment]
ATC code: C09DX01
Product: D10286<US>

[Cross-references]
PubChem: 163312317
